EC 2.7.4.29: Kdo2-lipid A phosphotransferase (BRENDA)
Reaction: ditrans-octacis-undecaprenyl diphosphate + alpha-D-Kdo-(2->4)-alpha-D-Kdo-(2->6)-lipid A = ditrans-octacis-undecaprenyl phosphate + alpha-D-Kdo-(2->4)-alpha-D-Kdo-(2->6)-lipid A 1-diphosphate
Class: Transferases > Transferring phosphorus-containing groups > Phosphotransferases with a phosphate group as acceptor
Synonyms: lipid A undecaprenyl phosphotransferase, LptX, LpxT

Touze, T.; Tran, A.X.; Hankins, J.V.; Mengin-Lecreulx, D.; Trent, M.S. Periplasmic phosphorylation of lipid A is linked to the synthesis of undecaprenyl phosphate (2008), Mol. Microbiol., 67, 264-277.
Organisms: Escherichia coli
Protein: lpxT (P76445)
Substrates and products: diacylglycerol diphosphate + alpha-D-Kdo-(2->4)-alpha-D-Kdo-(2->6)-lipid A -> diacylglycerol phosphate + alpha-D-Kdo-(2->4)-alpha-D-Kdo-(2->6)-lipid A 1-diphosphate; ditrans-octacis-undecaprenyl diphosphate + alpha-D-Kdo-(2->4)-alpha-D-Kdo-(2->6)-lipid A -> ditrans-octacis-undecaprenyl phosphate + alpha-D-Kdo-(2->4)-alpha-D-Kdo-(2->6)-lipid A 1-diphosphate (product: enzyme LpxT uses undecaprenyl diphosphate as the substrate donor and Kdo2-lipid A as the acceptor)
Specific activity: 11900 µmol/min/mg (substrate diacylglycerol diphosphate, pH 7.5, 37°C); 13700 µmol/min/mg (substrate ditrans-octacis-undecaprenyl diphosphate, pH 7.5, 37°C)
Function: physiological function (enzyme LpxT-catalysed phosphorylation is dependent upon transport of lipid A across the inner membrane by MsbA, a lipid A flippase)
Names used: LpxT

Nowicki, E.M.; OBrien, J.P.; Brodbelt, J.S.; Trent, M.S. Characterization of Pseudomonas aeruginosa LpxT reveals dual positional lipid A kinase activity and co-ordinated control of outer membrane modification (2014), Mol. Microbiol., 94, 728-741.
Organisms: Pseudomonas aeruginosa
Substrates and products: ditrans-octacis-undecaprenyl diphosphate + alpha-D-Kdo-(2->4)-alpha-D-Kdo-(2->6)-lipid A -> ditrans-octacis-undecaprenyl phosphate + alpha-D-Kdo-(2->4)-alpha-D-Kdo-(2->6)-lipid A 1-diphosphate (product: phosphate modification of lipid A can occur both at the 1-phosphate and the 4'-phosphate groups); ditrans-octacis-undecaprenyl diphosphate + alpha-D-Kdo-(2->4)-alpha-D-Kdo-(2->6)-lipid A -> ditrans-octacis-undecaprenyl phosphate + alpha-D-Kdo-(2->4)-alpha-D-Kdo-(2->6)-lipid A 4'-diphosphate (product: phosphate modification of lipid A can occur both at the 1-phosphate and the 4'-phosphate groups)
Activators (+): modulation of LpxTPa activity is influenced by transcription of the lipid A aminoarabinose transferase ArnT
Inhibitors (-): Mg2+ (limiting Mg2+ during growth results in inhibition of enzyme LpxT activity. Modulation is independent of transcription); modulation of LpxTPa activity is influenced by transcription of the lipid A aminoarabinose transferase ArnT
Function: physiological function (a chromosomal deletion mutant cannot phosphorylate lipid A)
Names used: LptX

Nowicki, E.M.; OBrien, J.P.; Brodbelt, J.S.; Trent, M.S. Characterization of Pseudomonas aeruginosaLpxT reveals dual positional lipid A kinase activity and co-ordinated control of outer membrane modification (2014), Mol. Microbiol., 94, 728-741.
Organisms: Pseudomonas aeruginosa, Pseudomonas aeruginosa UCBPP-PA14
Protein: A0A0H2ZIQ6 [Pseudomonas aeruginosa, Pseudomonas aeruginosa UCBPP-PA14]
Substrates and products: diacylglycerol diphosphate + alpha-D-Kdo-(2->4)-alpha-D-Kdo-(2->6)-lipid A -> diacylglycerol phosphate + alpha-D-Kdo-(2->4)-alpha-D-Kdo-(2->6)-lipid A 1-diphosphate [Pseudomonas aeruginosa, Pseudomonas aeruginosa UCBPP-PA14]
Inhibitors (-): Mg2+ (LpxTPa activity is inhibited by magnesium) [Pseudomonas aeruginosa]
Function: physiological function (enzyme is able to complement an Escherichia coli LpxT mutant. In Pseudomonas aeruginosa, an LpxT deletion mutant cannot phosphorylate lipid A) [Pseudomonas aeruginosa]
Cloning: expression in Escherichia coli [Pseudomonas aeruginosa]
Names used: LpxT [Pseudomonas aeruginosa]; PA14_68620 [Pseudomonas aeruginosa]